Citalopram
Rattus norvegicus, Comparative Toxicogenomics Database, MeSH D015283

Citalopram results in decreased expression of mRNA:
- Abl1, Apc2, Aurka, Bard1, Birc5, Bmp7, Brca2, Casp3, Cav2, Ccna2, Ccnd1, Ccne1, Ccne2, Cdk6, Cks1b, Col4a1, Col4a2, Ctbp2, Cul2, Cxcl12, Dapk1, Dvl1, E2f1, E2f8, Erbb2, Fas, Fgfr1, Fh, Fzd1, Hdac1, Igf1, Igf2, Mmp15, Mmp2, Msh2, Msh3, Mybl2, Mycn, Ntrk1, Pdgfrl, Prkdc, Rad51, Rassf1, Rheb, Runx1, Skp2, Smo, Wnt6 (PMID 28467792)

Citalopram results in increased expression of mRNA:
- Adcy5, Axin1, Bad, Bcl2l1, Cdkn1a, Cdkn1b, Csf2ra, Egln2, Fgf9, Fos, Grb2, Hras, Ikbkb, Il6, Itga3, Jak1, Jun, Kitlg, Lamtor1, Lamtor3, Lamtor4, Lamtor5, Map2k1, Mdm2, Myc, Nfkb2, Nfkbia, Pik3ca, Prkca, Prkcd, Raf1, Rala, Ralgds, Rbx1, Slc2a1, Smad4, Sos2, Stat5a, Stat5b, Sufu, Vegfa, Wnt1 (PMID 28467792)

Citalopram results in decreased expression of protein:
- Cnr1 (PMID 28866072)
- Grin2b (PMID 23260230)
- Htr1b (PMID 18157704)
- Slc32a1 (PMID 20707986)

Citalopram affects the expression of mRNA:
- Dnmt1, Dnmt3a, S100a10 (PMID 21682946)

Citalopram results in increased expression of protein:
- Cnr2 (PMID 28866072)

Effects on cell and tissue processes:
- Citalopram affects behavioral fear response (PMID 23260230)
- Citalopram results in increased negative regulation of cell population proliferation, in Cell Line, Tumor (PMID 28467792)
